Data on one enzyme class from the literature (BRENDA)

Natural substrates and products:
- acetyl-CoA + (aminomethyl)phosphonate -> CoA + (acetamidomethyl)phosphonate; Salmonella enterica subsp. enterica serovar Typhimurium [Errey 2006]
- acetyl-CoA + (aminomethyl)phosphonate -> CoA + (acetamidomethyl)phosphonate (the physiological role of N-acetylation by phnO-specified aminoalkylphosphonate N-acetyltransferase is to detoxify (S)-1-aminoethylphosphonate, an analog of D-alanine, and to prepare (S)-1-aminoethylphosphonate and aminomethylphosphonate for utilization of the phosphorus-containing moiety); Escherichia coli [Hove-Jensen 2012]
- acetyl-CoA + (S)-1-aminoethylphosphonate -> CoA + ? (the physiological role of N-acetylation by phnO-specified aminoalkylphosphonate N-acetyltransferase is to detoxify (S)-1-aminoethylphosphonate, an analog of D-alanine, and to prepare (S)-1-aminoethylphosphonate and aminomethylphosphonate for utilization of the phosphorus-containing moiety); Escherichia coli [Hove-Jensen 2012]

Substrates and products:
- acetyl-CoA + (aminomethyl)phosphonate -> CoA + (acetamidomethyl)phosphonate; Escherichia coli [Hove-Jensen 2012]
- acetyl-CoA + (aminomethyl)phosphonate -> CoA + (acetamidomethyl)phosphonate (reaction proceeds via an ordered, sequential kinetic mechanism with acetyl-CoA binding first followed by aminoalkylphosphonate. Attack by the amine on the thioester of AcCoA generates the tetrahedral intermediate that collapses to generate the products); Salmonella enterica subsp. enterica serovar Typhimurium [Errey 2006]
- acetyl-CoA + (S)-1-aminoethylphosphonate -> CoA + ?; Escherichia coli [Hove-Jensen 2012]
- acetyl-CoA + (S)-1-aminoethylphosphonic acid -> CoA + ?; Salmonella enterica subsp. enterica serovar Typhimurium [Errey 2006]
- acetyl-CoA + 1-aminobutyl phosphonic acid -> CoA + ?; Salmonella enterica subsp. enterica serovar Typhimurium [Errey 2006]
- acetyl-CoA + 1-aminopropyl phosphonic acid -> CoA + ?; Salmonella enterica subsp. enterica serovar Typhimurium [Errey 2006]
- acetyl-CoA + 2-aminoethanesulfinic acid -> CoA + ?; Salmonella enterica subsp. enterica serovar Typhimurium [Errey 2006]
- acetyl-CoA + 2-aminoethanesulfonic acid -> CoA + ?; Salmonella enterica subsp. enterica serovar Typhimurium [Errey 2006]
- acetyl-CoA + 2-aminoethyl phosphonic acid -> CoA + ?; Salmonella enterica subsp. enterica serovar Typhimurium [Errey 2006]
- acetyl-CoA + 2-aminoethylphosphonate -> CoA + ?; Escherichia coli [Hove-Jensen 2012]
- acetyl-CoA + 3-aminopropyl phosphonic acid -> CoA + ?; Salmonella enterica subsp. enterica serovar Typhimurium [Errey 2006]
- acetyl-CoA + 3-aminopropylphosphonate -> CoA + ?; Escherichia coli [Hove-Jensen 2012]
- acetyl-CoA + 4-aminobutylphosphonic acid -> CoA + ?; Salmonella enterica subsp. enterica serovar Typhimurium [Errey 2006]
- malonyl-CoA + (S)-1-aminoethylphosphonic acid -> CoA + ?; Salmonella enterica subsp. enterica serovar Typhimurium [Errey 2006]
- propionyl-CoA + (S)-1-aminoethylphosphonic acid -> CoA + ?; Salmonella enterica subsp. enterica serovar Typhimurium [Errey 2006]

Metals and ions:
- Mg2+ (the enzyme requires a divalent metal ion for activity. It exhibits a preference for Ni2+ followed by Mn2+ and very poor activity with Mg2+); Salmonella enterica subsp. enterica serovar Typhimurium [Errey 2006]
- Mn2+ (the enzyme requires a divalent metal ion for activity. It exhibits a preference for Ni2+ followed by Mn2+ and very poor activity with Mg2+); Salmonella enterica subsp. enterica serovar Typhimurium [Errey 2006]
- Ni2+ (the enzyme requires a divalent metal ion for activity. It exhibits a preference for Ni2+ followed by Mn2+ and very poor activity with Mg2+); Salmonella enterica subsp. enterica serovar Typhimurium [Errey 2006]

Inhibitors (-):
- EDTA; Salmonella enterica subsp. enterica serovar Typhimurium [Errey 2006]

KM:
- 0.05 mM for malonyl-CoA (cosubstrate: (S)-1-aminoethylphosphonic acid, pH 7.5, 25°C); Salmonella enterica subsp. enterica serovar Typhimurium [Errey 2006]
- 0.06 mM for acetyl-CoA (cosubstrate: (S)-1-aminoethylphosphonic acid, pH 7.5, 25°C); Salmonella enterica subsp. enterica serovar Typhimurium [Errey 2006]
- 0.07 mM for propionyl-CoA (cosubstrate: (S)-1-aminoethylphosphonic acid, pH 7.5, 25°C); Salmonella enterica subsp. enterica serovar Typhimurium [Errey 2006]
- 0.17 mM for (S)-1-aminoethylphosphonic acid (pH 7.5, 25°C); Salmonella enterica subsp. enterica serovar Typhimurium [Errey 2006]
- 1.7 mM for (aminomethyl)phosphonate (pH 7.5, 25°C); Salmonella enterica subsp. enterica serovar Typhimurium [Errey 2006]
- 1.8 mM for 2-aminoethyl phosphonic acid (pH 7.5, 25°C); Salmonella enterica subsp. enterica serovar Typhimurium [Errey 2006]
- 12.5 mM for 1-aminobutyl phosphonic acid (pH 7.5, 25°C); Salmonella enterica subsp. enterica serovar Typhimurium [Errey 2006]
- 13 mM for 4-aminobutylphosphonic acid (pH 7.5, 25°C); Salmonella enterica subsp. enterica serovar Typhimurium [Errey 2006]
- 16.4 mM for 2-aminoethanesulfinic acid (pH 7.5, 25°C); Salmonella enterica subsp. enterica serovar Typhimurium [Errey 2006]
- 18.9 mM for 2-aminoethanesulfonic acid (pH 7.5, 25°C); Salmonella enterica subsp. enterica serovar Typhimurium [Errey 2006]
- 4 mM for 3-aminopropyl phosphonic acid (pH 7.5, 25°C); Salmonella enterica subsp. enterica serovar Typhimurium [Errey 2006]
- 4.1 mM for 1-aminopropyl phosphonic acid (pH 7.5, 25°C); Salmonella enterica subsp. enterica serovar Typhimurium [Errey 2006]

kcat:
- 0.4 s-1 for malonyl-CoA (cosubstrate: (S)-1-aminoethylphosphonic acid, pH 7.5, 25°C); Salmonella enterica subsp. enterica serovar Typhimurium [Errey 2006]
- 0.5 s-1 for 4-aminobutylphosphonic acid (pH 7.5, 25°C); Salmonella enterica subsp. enterica serovar Typhimurium [Errey 2006]
- 1 s-1 for 1-aminobutyl phosphonic acid (pH 7.5, 25°C); Salmonella enterica subsp. enterica serovar Typhimurium [Errey 2006]
- 13.1 s-1 for acetyl-CoA (cosubstrate: (S)-1-aminoethylphosphonic acid, pH 7.5, 25°C); Salmonella enterica subsp. enterica serovar Typhimurium [Errey 2006]
- 13.3 s-1 for (S)-1-aminoethylphosphonic acid (pH 7.5, 25°C); Salmonella enterica subsp. enterica serovar Typhimurium [Errey 2006]
- 14.7 s-1 for propionyl-CoA (cosubstrate: (S)-1-aminoethylphosphonic acid, pH 7.5, 25°C); Salmonella enterica subsp. enterica serovar Typhimurium [Errey 2006]
- 14.8 s-1 for 2-aminoethanesulfonic acid (pH 7.5, 25°C); Salmonella enterica subsp. enterica serovar Typhimurium [Errey 2006]
- 20 s-1 for 2-aminoethanesulfinic acid (pH 7.5, 25°C); Salmonella enterica subsp. enterica serovar Typhimurium [Errey 2006]
- 5.4 s-1 for 3-aminopropyl phosphonic acid (pH 7.5, 25°C); Salmonella enterica subsp. enterica serovar Typhimurium [Errey 2006]
- 7 s-1 for (aminomethyl)phosphonate (pH 7.5, 25°C); Salmonella enterica subsp. enterica serovar Typhimurium [Errey 2006]
- 7.4 s-1 for 1-aminopropyl phosphonic acid (pH 7.5, 25°C); Salmonella enterica subsp. enterica serovar Typhimurium [Errey 2006]
- 9 s-1 for 2-aminoethyl phosphonic acid (pH 7.5, 25°C); Salmonella enterica subsp. enterica serovar Typhimurium [Errey 2006]

kcat/KM:
- 120 mM-1 s-1 for 2-aminoethanesulfinic acid (pH 7.5, 25°C); Salmonella enterica subsp. enterica serovar Typhimurium [Errey 2006]
- 140 mM-1 s-1 for 3-aminopropyl phosphonic acid (pH 7.5, 25°C); Salmonella enterica subsp. enterica serovar Typhimurium [Errey 2006]
- 180 mM-1 s-1 for 1-aminopropyl phosphonic acid (pH 7.5, 25°C); Salmonella enterica subsp. enterica serovar Typhimurium [Errey 2006]
- 210 mM-1 s-1 for propionyl-CoA (cosubstrate: (S)-1-aminoethylphosphonic acid, pH 7.5, 25°C); Salmonella enterica subsp. enterica serovar Typhimurium [Errey 2006]
- 220 mM-1 s-1 for acetyl-CoA (cosubstrate: (S)-1-aminoethylphosphonic acid, pH 7.5, 25°C); Salmonella enterica subsp. enterica serovar Typhimurium [Errey 2006]
- 380 mM-1 s-1 for 4-aminobutylphosphonic acid (pH 7.5, 25°C); Salmonella enterica subsp. enterica serovar Typhimurium [Errey 2006]
- 410 mM-1 s-1 for (aminomethyl)phosphonate (pH 7.5, 25°C); Salmonella enterica subsp. enterica serovar Typhimurium [Errey 2006]
- 5 mM-1 s-1 for 2-aminoethyl phosphonic acid (pH 7.5, 25°C); Salmonella enterica subsp. enterica serovar Typhimurium [Errey 2006]
- 780 mM-1 s-1 for (S)-1-aminoethylphosphonic acid (pH 7.5, 25°C); Salmonella enterica subsp. enterica serovar Typhimurium [Errey 2006]
- 780 mM-1 s-1 for 2-aminoethanesulfonic acid (pH 7.5, 25°C); Salmonella enterica subsp. enterica serovar Typhimurium [Errey 2006]
- 800 mM-1 s-1 for 1-aminobutyl phosphonic acid (pH 7.5, 25°C); Salmonella enterica subsp. enterica serovar Typhimurium [Errey 2006]
- 800 mM-1 s-1 for malonyl-CoA (cosubstrate: (S)-1-aminoethylphosphonic acid, pH 7.5, 25°C); Salmonella enterica subsp. enterica serovar Typhimurium [Errey 2006]

Function:
- physiological function (the physiological role of N-acetylation by phnO-specified aminoalkylphosphonate N-acetyltransferase is to detoxify (S)-1-aminoethylphosphonate, an analog of D-alanine, and to prepare (S)-1-aminoethylphosphonate and aminomethylphosphonate for utilization of the phosphorus-containing moiety); Escherichia coli [Hove-Jensen 2012]

Molecular weight:
- 16499 Da (electrospray ionization-mass spectrometry); Salmonella enterica subsp. enterica serovar Typhimurium [Errey 2006]

pH optimum:
- 7.5 (assay at); Salmonella enterica subsp. enterica serovar Typhimurium [Errey 2006]

Temperature optimum:
- 25 °C (assay at); Salmonella enterica subsp. enterica serovar Typhimurium [Errey 2006]

Cloning:
- expression in Escherichia coli BL21 (DE3) star cells; Salmonella enterica subsp. enterica serovar Typhimurium [Errey 2006]

Enzyme: EC 2.3.1.280: (aminoalkyl)phosphonate N-acetyltransferase.
MetaCyc pathways: (aminomethyl)phosphonate degradation
Protein:
- phnO (P16691) (in strain HO2735 the lacIq-specified repressor served to repress transcription of genes harbored in the pUHE23-2 vector); Escherichia coli [Hove-Jensen 2012]
- phnO (Q8ZKE6); Salmonella enterica subsp. enterica serovar Typhimurium [Errey 2006]
Names used:
- aminoalkylphosphonate N-acetyltransferase; Escherichia coli [Hove-Jensen 2012]
- phnO; Salmonella enterica subsp. enterica serovar Typhimurium, Escherichia coli [Errey 2006, Hove-Jensen 2012]

References:
[Errey 2006] Errey, J.C.; Blanchard, J.S. Functional annotation and kinetic characterization of PhnO from Salmonella enterica (2006), Biochemistry, 45, 3033-3039 .
[Hove-Jensen 2012] Hove-Jensen, B.; McSorley, F.R.; Zechel, D.L. Catabolism and detoxification of 1-aminoalkylphosphonic acids N-acetylation by the phnO gene product (2012), PLoS ONE, 7, e46416 .